Relations of Homo sapiens 2,3,4-saturated fatty acyl CoA(4-) in HumanCyc, through Pathway Commons
These relations were computed from reaction records, so a cited paper may support only one of the underlying steps.

2,3,4-saturated fatty acyl CoA(4-) is produced from 2-methyl-3-oxoacyl-CoA(4-).